mapk1 (ZFIN:ZDB-GENE-030722-2)
GO-CAM causal activity model. Organism: Danio rerio.

Annotated activities:
- mapk1 acts causally upstream of or within gastrulation [mutant phenotype: PMID 18442396]